SynGO synapse annotation of Sec5
Organism: Drosophila melanogaster
Type: Gene Ontology causal activity model
Rationale: Fig 3: Loss of Sec5 Prevents Growth of the Neuromuscular Junction Fig 4: Sec5 Is Required for Neurite Outgrowth Fig 5: Transport of an Integral Membrane Protein (CD8) to the Cell Surface Is Impaired in sec5 Mutants, not intracellular trafficking Fig 6: Sec5 was not required for axonal transport of the CD8-containing vesicles but null mutant show strongly reduced surface expression of CD8 and Synaptotagmin-GFP (Fig 7). Fig 8: Synaptic Transmission Persists in sec5 Null Mutants Hence, trafficking for cell growth and membrane protein insertion depend on sec5, whereas transmitter secretion does not 13/2/2017 Pim: -Reading the abstract, the authors suggest that Sec5 is mediating membrane transport/insertion associated with synapse maturation (especially expansion of NMJ). -From this scentence (Fig.3): "However, sec5E10 mutant larvae do not grow substantially between 48 and 96 hr AEL. Because maternal protein decreases dramatically during larval development in the mutant, we looked for any aberrations in the postembryonic maturation of the NMJ." --> 'synapse maturation' -From Fig.5+6+7: Sec5 mediates vesicular axonal transport of TM proteins --> "[GO:0099641] anterograde axonal protein transport". Experimental description: Fig2: sec5E10 larvae, between 72 and 96 hr AEL have no detectable Sec5 protein

Annotated activities:
1. activity of Sec5 [confocal microscopy, knockout: PMID 12575951]
   part of: regulation of synapse maturation (occurs in neuromuscular junction) [PMID 12575951]

Gene products: Sec5